Target: hsa-miR-223-5p
Organism: Homo sapiens
Identifier: MIMAT0004570

Regulation collected from pathway and interaction resources:
- CEBPA (CCAAT/enhancer-binding protein alpha) induces transcription of hsa-miR-223-5p [TransmiR; PMID 16325577, 17482553, 20018373]
- RUNX1 (Runt-related transcription factor 1) represses transcription of hsa-miR-223-5p [TransmiR; PMID 17996649, 24332853, 25612891]
- NFIA (Nuclear factor 1 A-type) represses transcription of hsa-miR-223-5p [TransmiR; PMID 10831836, 16325577]
- RUNX1T1 (Protein CBFA2T1) represses transcription of hsa-miR-223-5p [TransmiR; PMID 17996649, 25612891]
- TAL1 (T-cell acute lymphocytic leukemia protein 1) activates (majority of sources) or inhibits hsa-miR-223-5p [TransmiR; PMID 23448994, 23857984]
- CEBPB (CCAAT/enhancer-binding protein beta) induces transcription of hsa-miR-223-5p [TransmiR; PMID 25867276]
- DPF2 (Zinc finger protein ubi-d4) represses transcription of hsa-miR-223-5p [TransmiR; PMID 24332853]
- E2F1 (Transcription factor E2F1) regulates transcription of hsa-miR-223-5p [TransmiR; PMID 20029046]
- HEY1 (Hairy/enhancer-of-split related with YRPW motif protein 1) represses transcription of hsa-miR-223-5p [TransmiR; PMID 26838552]
- NOTCH1 (Neurogenic locus notch homolog protein 1) induces transcription of hsa-miR-223-5p [TransmiR; PMID 24727676]
- NOTCH3 (Neurogenic locus notch homolog protein 3) induces transcription of hsa-miR-223-5p [TransmiR; PMID 24727676]
- PRDM1 (PR domain zinc finger protein 1) represses transcription of hsa-miR-223-5p [TransmiR; PMID 26655851]
- RELA (Transcription factor p65) induces transcription of hsa-miR-223-5p [TransmiR; PMID 24727676]
- SPI1 (Transcription factor PU.1) induces transcription of hsa-miR-223-5p [TransmiR; PMID 17482553]
- TWIST1 (Twist-related protein 1) induces transcription of hsa-miR-223-5p [TransmiR; PMID 21628394]